2-(4-bromo-2,5-dimethoxyphenyl)-N-((2-methoxyphenyl)methyl)ethanamine
Homo sapiens, Comparative Toxicogenomics Database, MeSH C000595926

Interactions in context:
- CYP1A2 protein results in increased hydroxylation of 2-(4-bromo-2,5-dimethoxyphenyl)-N-((2-methoxyphenyl)methyl)ethanamine (PMID 29277574)
- CYP2B6 protein results in decreased alkylation of 2-(4-bromo-2,5-dimethoxyphenyl)-N-((2-methoxyphenyl)methyl)ethanamine (PMID 29277574)
- CYP2C19 protein results in decreased methylation of 2-(4-bromo-2,5-dimethoxyphenyl)-N-((2-methoxyphenyl)methyl)ethanamine (PMID 29277574)
- CYP2C19 protein results in increased hydroxylation of 2-(4-bromo-2,5-dimethoxyphenyl)-N-((2-methoxyphenyl)methyl)ethanamine (PMID 29277574)
- CYP2C19 protein results in increased oxidation of 2-(4-bromo-2,5-dimethoxyphenyl)-N-((2-methoxyphenyl)methyl)ethanamine (PMID 29277574)
- CYP2C9 protein results in decreased methylation of 2-(4-bromo-2,5-dimethoxyphenyl)-N-((2-methoxyphenyl)methyl)ethanamine (PMID 29277574)
- CYP2D6 protein results in decreased methylation of 2-(4-bromo-2,5-dimethoxyphenyl)-N-((2-methoxyphenyl)methyl)ethanamine (PMID 29277574)
- CYP2D6 protein results in increased hydroxylation of 2-(4-bromo-2,5-dimethoxyphenyl)-N-((2-methoxyphenyl)methyl)ethanamine (PMID 29277574)
- CYP2D6 protein results in increased oxidation of 2-(4-bromo-2,5-dimethoxyphenyl)-N-((2-methoxyphenyl)methyl)ethanamine (PMID 29277574)
- CYP3A4 protein results in decreased alkylation of 2-(4-bromo-2,5-dimethoxyphenyl)-N-((2-methoxyphenyl)methyl)ethanamine (PMID 29277574)
- CYP3A4 protein results in increased hydroxylation of 2-(4-bromo-2,5-dimethoxyphenyl)-N-((2-methoxyphenyl)methyl)ethanamine (PMID 29277574)
- 2-(4-bromo-2,5-dimethoxyphenyl)-N-((2-methoxyphenyl)methyl)ethanamine inhibits the reaction [SLC6A2 protein results in increased import of Biogenic Monoamines analog] (PMID 28506818)
- 2-(4-bromo-2,5-dimethoxyphenyl)-N-((2-methoxyphenyl)methyl)ethanamine inhibits the reaction [SLC6A2 protein results in increased import of Fluorescent Dyes] (PMID 28506818)
- 2-(4-bromo-2,5-dimethoxyphenyl)-N-((2-methoxyphenyl)methyl)ethanamine inhibits the reaction [SLC6A3 protein results in increased import of Biogenic Monoamines analog] (PMID 28506818)
- 2-(4-bromo-2,5-dimethoxyphenyl)-N-((2-methoxyphenyl)methyl)ethanamine inhibits the reaction [SLC6A3 protein results in increased import of Fluorescent Dyes] (PMID 28506818)
- 2-(4-bromo-2,5-dimethoxyphenyl)-N-((2-methoxyphenyl)methyl)ethanamine inhibits the reaction [SLC6A4 protein results in increased import of Biogenic Monoamines analog] (PMID 28506818)
- 2-(4-bromo-2,5-dimethoxyphenyl)-N-((2-methoxyphenyl)methyl)ethanamine inhibits the reaction [SLC6A4 protein results in increased import of Fluorescent Dyes] (PMID 28506818)
